A lipid-related gene of Mus musculus (LIPID MAPS Proteome Database).

EC Number: 4.2.1.18
Catalytic Activity: (S)-3-hydroxy-3-methylglutaryl-CoA = trans-3- methylglutaconyl-CoA + H(2)O.
Function: Catalyzes the conversion of 3-methylglutaconyl-CoA to 3- hydroxy-3-methylglutaryl-CoA. Has very low enoyl-CoA hydratase activity. Was originally identified as RNA-binding protein that binds in vitro to clustered 5'-AUUUA-3' motifs (By similarity). {ECO:0000250}.
Pathway: Amino-acid degradation; L-leucine degradation; (S)-3- hydroxy-3-methylglutaryl-CoA from 3-isovaleryl-CoA: step 3/3.
Similarity: Belongs to the enoyl-CoA hydratase/isomerase family. {ECO:0000305}.
Subcellular Location: Mitochondrion {ECO:0000269 PubMed:10072761}.
Subunit: Homohexamer. {ECO:0000250}.
Tissue Specificity: Detected in heart, brain, liver, spleen, skeletal muscle and kidney. {ECO:0000269 PubMed:10072761}.
Reactome pathways: Branched-chain amino acid catabolism
GO function: enoyl-CoA hydratase activity (ISS); methylglutaconyl-CoA hydratase activity (IEA); mRNA 3'-UTR binding (ISS); RNA binding (IDA)
GO process: leucine catabolic process (IEA); nuclear-transcribed mRNA catabolic process, deadenylation-dependent decay (TAS)
GO component: mitochondrion (ISS)
Domains: ClpP/crotonase-like domain; Crontonase, C-terminal; Crotonase_core_superfam; Enoyl-CoA hydratase/isomerase, conserved site

This is Auh, AU RNA binding protein/enoyl-coenzyme A hydratase (Mus musculus).